Pathway: L-lysine biosynthesis via DAP pathway
Organism: Aeromonas hydrophila subsp. hydrophila (strain ATCC 7966 / DSM 30187 / BCRC 13018 / CCUG 14551 / JCM 1027 / KCTC 2358 / NCIMB 9240 / NCTC 8049)

Class: Amino-acid biosynthesis

Sub-pathway: LL-2,6-diaminopimelate from (S)-tetrahydrodipicolinate (succinylase route)
Step 1 of 3: 2,3,4,5-tetrahydropyridine-2,6-dicarboxylate N-succinyltransferase, gene dapD (AHA_1170), UniProt A0KHG0, EC 2.3.1.117
  (S)-2,3,4,5-tetrahydrodipicolinate + succinyl-CoA + H2O = (S)-2-succinylamino-6-oxoheptanedioate + CoA [RHEA:17325]
  Location: Cytoplasm
  Evidence for the pathway: by sequence model
Step 3 of 3: Succinyl-diaminopimelate desuccinylase, gene dapE (AHA_1478), UniProt A0KIB5, EC 3.5.1.18
  N-succinyl-(2S,6S)-2,6-diaminopimelate + H2O = (2S,6S)-2,6-diaminopimelate + succinate [RHEA:22608]
  Cofactors: Zn(2+), Co(2+)
  Evidence for the pathway: by sequence model

Sub-pathway: DL-2,6-diaminopimelate from LL-2,6-diaminopimelate
Step 1 of 1: Diaminopimelate epimerase, gene dapF (AHA_0474), UniProt A0KFI1, EC 5.1.1.7
  (2S,6S)-2,6-diaminopimelate = meso-2,6-diaminopimelate [RHEA:15393]
  Location: Cytoplasm
  Evidence for the pathway: by sequence model
